Glycerophospholipid metabolism in Agathobacter rectalis (strain ATCC 33656 / DSM 3377 / JCM 17463 / KCTC 5835 / VPI 0990) (Eubacterium rectale)

Class: Membrane lipid metabolism

Member: Glycerol-3-phosphate dehydrogenase [NAD(P)+], gene gpsA (EUBREC_2285), UniProt C4ZD61, EC 1.1.1.94
  dihydroxyacetone phosphate + NADH + H(+) => sn-glycerol 3-phosphate + NAD(+) [RHEA:11092]
  dihydroxyacetone phosphate + NADPH + H(+) => sn-glycerol 3-phosphate + NADP(+) [RHEA:11096]
  Location: Cytoplasm
  Function: Catalyzes the reduction of the glycolytic intermediate dihydroxyacetone phosphate (DHAP) to sn-glycerol 3-phosphate (G3P), the key precursor for phospholipid synthesis.
  Evidence for the pathway: by sequence model
